# Gamma-aminobutyric acid receptor subunit theta (gene GABRQ, UniProt Q9UN88, HMDBP08215); also called GABA(A) receptor subunit theta

Organism: Homo sapiens
Location: Cell membrane; Multi-pass membrane protein; Multi-pass membrane protein; Cell junction; synapse; postsynaptic cell membrane
General function: Involved in ion transport
Specific function: GABA, the major inhibitory neurotransmitter in the vertebrate brain, mediates neuronal inhibition by binding to the GABA/benzodiazepine receptor and opening an integral chloride channel
Domains: Neur_chan_LBD (PF02931), Neur_chan_memb (PF02932)

## Associated metabolites
Chloride ion; gamma-Aminobutyric acid; Lorazepam (PMID 20138190, 11752090, 18384456); Temazepam (PMID 18384456, 20138190); Clobazam (PMID 11752090, 18384456); Alpha-hydroxyalprazolam (PMID 18384456); Chlordiazepoxide (PMID 11752090, 18384456); Clorazepate (PMID 11752090, 18384456); Midazolam (PMID 11752090, 18384456); Flurazepam (PMID 11752090, 18384456); Oxazepam (PMID 11752090, 18384456); Triazolam (PMID 11752090, 18384456); Clonazepam (PMID 11752090, 18384456); Bromazepam (PMID 18384456); Nitrazepam (PMID 11752090, 18384456); Ethanol (PMID 17591544, 12921221); Benzodiazepine

## Gene Ontology
Component: integral to membrane; postsynaptic membrane; cell part; intrinsic to membrane; membrane part; membrane
Function: transmembrane transporter activity; molecular transducer activity; gaba-a receptor activity; gaba receptor activity; extracellular ligand-gated ion channel activity; ligand-gated ion channel activity; ion channel activity; ion transmembrane transporter activity; substrate-specific transmembrane transporter activity; receptor activity; signal transducer activity; transporter activity; transmembrane receptor activity
Process: ion transport; transport; establishment of localization

## References
PMID 15489334, PMID 15772651, PMID 10804200, PMID 10449790